Organism: Bacillus subtilis 168
Source: SubtiWiki

Genes in order:
1. gltX (BSU_00920): glutamyl-tRNA synthetase
2. cysE (BSU_00930): serine O-acetyltransferase
3. cysS (BSU_00940): cysteine-tRNA synthetase
4. mrnC (BSU_00950): RNase Mini-III
5. yacO (BSU_00960): putative 23S rRNA methyltransferase
6. yacP (BSU_00970)

Transcription antitermination: T-box
Sigma factor: sigA

Operon: gltX to yacP operon
